MNXR184113: 2-alkyl-3-oxoalkanoate reductase

Reaction: H(+) + NADPH + (2R)-2-octyl-3-oxododecanoate = NADP(+) + (2R,3S)-2-octyl-3-hydroxydodecanoate
Mass and charge balanced.
Compounds:
- H(+) (MNXM1; mnx:PROTON), H, charge 1, SMILES [H+]
- NADPH (MNXM738702; chebi:57783), C21H26N7O17P3, charge -4, SMILES NC(=O)C1=CN([C@@H]2O[C@H](COP(=O)([O-])OP(=O)([O-])OC[C@H]3O[C@@H](N4C=NC5=C4N=CN=C5N)[C@H](OP(=O)([O-])[O-])[C@@H]3O)[C@@H](O)[C@H]2O)C=CC1
- (2R)-2-octyl-3-oxododecanoate (MNXM818410; metacycM:CPD-19860), C20H37O3, charge -1, SMILES CCCCCCCCCC(=O)[C@@H](CCCCCCCC)C(=O)[O-]
- NADP(+) (MNXM5; chebi:58349), C21H25N7O17P3, charge -3, SMILES NC(=O)C1=CC=C[N+]([C@@H]2O[C@H](COP(=O)([O-])OP(=O)([O-])OC[C@H]3O[C@@H](N4C=NC5=C4N=CN=C5N)[C@H](OP(=O)([O-])[O-])[C@@H]3O)[C@@H](O)[C@H]2O)=C1
- (2R,3S)-2-octyl-3-hydroxydodecanoate (MNXM818412; metacycM:CPD-19863), C20H39O3, charge -1, SMILES CCCCCCCCC[C@H](O)[C@@H](CCCCCCCC)C(=O)[O-]
EC numbers: 1.1.1.412 (2-alkyl-3-oxoalkanoate reductase)

The same reaction in each source database:
- MetaCyc RXN-18569: (2R,3S)-2-octyl-3-hydroxydodecanoate + NADP+ <= (2R)-2-octyl-3-oxododecanoate + NADPH + H+
- ModelSEED rxn41552: NADP + (2R,3S)-2-octyl-3-hydroxydodecanoate = NADPH + H+ + (2R)-2-octyl-3-oxododecanoate
